Peptide-L-methionine
KEGG compound C03023

Properties
Formula: C6H10N2O2SR2

Reactions
Peptide-L-methionine + Thioredoxin disulfide + H2O <=> Peptide-L-methionine (S)-S-oxide + Thioredoxin (R04120, EC 1.8.4.11)
Peptide-L-methionine + Thioredoxin disulfide + H2O <=> Peptide-L-methionine (R)-S-oxide + Thioredoxin (R07607, EC 1.8.4.12)

Comment
Generic compound in reaction hierarchy

Cross-references
PubChem: 5929
